GOPC: innate immunity interactions
Curated in InnateDB. Organism: Homo sapiens.

- ADRB1 interacts with GOPC (physical association). pull down, fibroblast, kidney, PMID 15358775; anti tag coimmunoprecipitation, fibroblast, kidney, PMID 15358775
- BECN1 interacts with GOPC (physical association). pull down, epithelial cell, embryonic kidney cell line, PMID 19837375; affinity chromatography technology, PMID 12372286
- CFTR physically interacts with GOPC (physical interaction). pull down, PMID 17158866; peptide array, PMID 18754678; fluorescence polarization spectroscopy, PMID 18754678; nuclear magnetic resonance, PMID 16331976; pull down, PMID 12471024; two hybrid, PMID 11707463
- CTNNB1 physically interacts with GOPC (physical interaction). anti tag coimmunoprecipitation, kidney cell line, PMID 16934893
- GOLGA3 interacts with GOPC (physical association). two hybrid, PMID 15951434; anti tag coimmunoprecipitation, epithelial cell, cervical cancer cell line, PMID 15951434
- GOLGA3 physically interacts with GOPC (physical interaction). pull down, PMID 15951434
- GOPC interacts with CD46 (physical association). two hybrid, PMID 19837375; pull down, epithelial cell, embryonic kidney cell line, PMID 19837375
- GOPC physically interacts with GNG4 (physical interaction). peptide array, PMID 18754678; fluorescence polarization spectroscopy, PMID 18754678
- GOPC physically interacts with Rtkn (physical interaction). gst pull down, PMID 16934893
- NLGN1 physically interacts with GOPC (physical interaction). nuclear magnetic resonance, PMID 16882988
- SSTR5 interacts with GOPC (physical association). two hybrid, PMID 16012170
- SSTR5 physically interacts with GOPC (physical interaction). peptide array, PMID 18754678; fluorescence polarization spectroscopy, PMID 18754678; pull down, PMID 16012170